Glycerophospholipid metabolism in Helicobacter hepaticus (strain ATCC 51449 / 3B1)

Class: Membrane lipid metabolism

Member: Glycerol-3-phosphate dehydrogenase [NAD(P)+], gene gpsA (HH_0794), UniProt Q7VI15, EC 1.1.1.94
  dihydroxyacetone phosphate + NADH + H(+) => sn-glycerol 3-phosphate + NAD(+) [RHEA:11092]
  dihydroxyacetone phosphate + NADPH + H(+) => sn-glycerol 3-phosphate + NADP(+) [RHEA:11096]
  Location: Cytoplasm
  Evidence for the pathway: by sequence model
